Role of miR-548m in regulating EMT in breast cancer
MicroRNA-548m Suppresses Cell Migration and Invasion by Targeting Aryl Hydrocarbon Receptor in Breast Cancer Cells. WM Farhan Syafiq B. WM Nor, et al. Oncol Res. 2021;28(6):615-629. PMC7962940, F7

Potential role of miR-548m in regulating EMT in breast cancer. The transcriptional upregulation of E-cadherin may either be mediated by downregulation of AHR-dependent activation of SNAI2 and/or JNK. Downregulation of matrix metalloprotease 9 (MMP9) maybe mediated by serine protease and/or NF-κβ, which are also targets of the AHR pathway.

Automatic matches of the figure's words to Homo sapiens gene names (unchecked): MIR548M, SNAI2, AHR, CDH1, ARNT, MMP9
